trans-dotriaconta-2-enoyl-CoA (cpd47570) in ModelSEED biochemistry

formula C53H92N7O17P3S, charge -4, mass 1224.328; SMILES CCCCCCCCCCCCCCCCCCCCCCCCCCCCC/C=C/C(=O)SCCNC(=O)CCNC(=O)[C@H](O)C(C)(C)COP(=O)([O-])OP(=O)([O-])OC[C@H]1O[C@@H](n2cnc3c(N)ncnc32)[C@H](O)[C@@H]1OP(=O)([O-])[O-]; InChIKey MOCACKOSRPEEEY-SCJKEYIZSA-J

MetaCyc CPD-22014

Formed in:
- (3R)-3-hydroxydotriacontanoyl-CoA <=> H2O + trans-dotriaconta-2-enoyl-CoA (rxn60058)
Consumed in:
- NADPH + H+ + trans-dotriaconta-2-enoyl-CoA => NADP + dotriacontanoyl-CoA (rxn57109)